# cell cycle and apoptosis regulator protein 2
KEGG ortholog K25816
Symbol: CCAR2, DBC1

## Pathways
Wnt signaling pathway (map04310)

## Functional classification
KEGG Orthology (KO) > Brite Hierarchies > Protein families: genetic information processing > Transcription machinery
KEGG Orthology (KO) > Brite Hierarchies > Protein families: genetic information processing > Chromosome and associated proteins
Transcription machinery > Eukaryotic type > RNA polymerase II system > Other transcription-related factors > DBIRD complex
Chromosome and associated proteins > Eukaryotic type > Chromatin remodeling factors > Other chromatin remodeling factors

## Genes in model organisms
Homo sapiens (human): CCAR2
Mus musculus (house mouse): Ccar2
Rattus norvegicus (rat): Ccar2
Danio rerio (zebrafish): ccar2

## References
Hamaguchi M et al. DBC2, a candidate for a tumor suppressor gene involved in breast cancer. Proc Natl Acad Sci U S A 99:13647-52 (2002) doi:10.1073/pnas.212516099
